MNXR198311: Cytosine aminohydrolase

Reaction: Uracil + NH4(+) = H(+) + cytosine + H2O
Mass and charge balanced.
Compounds:
- Uracil (MNXM1368457; seedM:cpd00092), C4H4N2O2, charge 0, SMILES O=C1CC=NC(=O)N1
- NH4(+) (MNXM729302; chebi:28938), H4N, charge 1, SMILES [H][N+]([H])([H])[H]
- H(+) (MNXM1; mnx:PROTON), H, charge 1, SMILES [H+]
- cytosine (MNXM761; chebi:16040), C4H5N3O, charge 0, SMILES NC1=NC(=O)NC=C1
- H2O (WATER; mnx:WATER), H2O, charge 0, SMILES [H]O[H]
EC numbers: 3.5.4.1 (cytosine deaminase)

The same reaction in each source database:
- ModelSEED rxn00717 (Cytosine aminohydrolase; Cytosine deaminase; R00974; cytosine aminohydrolase; cytosine deaminase; isocytosine deaminase): H2O + H+ + Cytosine = NH3 + Uracil
- ModelSEED rxn29997 (Cytosine deaminase; CSND; Cytosine aminohydrolase; cytosine aminohydrolase; cytosine deaminase; isocytosine deaminase): H2O + H+ + Cytosine = NH3 + Uracil
